zhenwu decoction
Homo sapiens, Comparative Toxicogenomics Database, MeSH C000655364

Interactions in context:
- zhenwu decoction inhibits the reaction [[Palmitic Acid co-treated with Glucose] results in increased phosphorylation of AKT1 protein] (PMID 37523837)
- zhenwu decoction inhibits the reaction [[Palmitic Acid co-treated with Glucose] results in increased phosphorylation of EGFR protein] (PMID 37523837)

Effects on cell and tissue processes:
- zhenwu decoction inhibits the reaction [[Palmitic Acid co-treated with Glucose] results in increased negative regulation of cell population proliferation], in Kidney (PMID 37523837)
- zhenwu decoction inhibits the reaction [[Palmitic Acid co-treated with Glucose] results in increased positive regulation of apoptotic process], in Kidney (PMID 37523837)
- zhenwu decoction inhibits the reaction [[Palmitic Acid co-treated with Glucose] results in increased positive regulation of mitochondrial depolarization], in Kidney (PMID 37523837)
- zhenwu decoction inhibits the reaction [[Palmitic Acid co-treated with Glucose] results in increased positive regulation of reactive oxygen species biosynthetic process], in Kidney (PMID 37523837)
